Terpenoid backbone biosynthesis in Nitrosomonas europaea
Subsystem of Canto-Encalada2022-FBA of simultaneous degradation of ammonia and pollutants (BioModels BIOMD0000001061), a genome-scale metabolic model of Nitrosomonas europaea. It holds 10 reactions and 17 genes.
The model assigns no subsystems; reactions are grouped by the KEGG pathway of their KEGG reaction, so a group may be only a fragment of its pathway.

- Dimethylallyl diphosphate + Isopentenyl diphosphate -> Geranyl diphosphate + Diphosphate in the cytosol. Dimethylallyltranstransferase (EC 2.5.1.1), encoded by ALW85_RS06025.
- Geranyl diphosphate + Isopentenyl diphosphate -> Farnesyl diphosphate + Diphosphate in the cytosol. Geranyltranstransferase (EC 2.5.1.10), encoded by ALW85_RS06025.
- Farnesyl diphosphate + Isopentenyl diphosphate -> Geranylgeranyl diphosphate + Diphosphate in the cytosol. Farnesyltranstransferase (EC 2.5.1.29), encoded by ALW85_RS06025.
- Farnesyl diphosphate + 5 Isopentenyl diphosphate -> All-trans-Octaprenyl diphosphate + 5 Diphosphate in the cytosol. Octaprenyl pyrophosphate synthase (EC 2.5.1.90), encoded by ALW85_RS09965.
- Glyceraldehyde 3-phosphate + H+ + Pyruvate -> CO2 + 1-deoxy-D-xylulose 5-phosphate in the cytosol. 1-deoxy-D-xylulose 5-phosphate synthase (EC 2.2.1.7), encoded by ALW85_RS06030.
- 1-deoxy-D-xylulose 5-phosphate + H+ + NADPH -> 2-C-methyl-D-erythritol 4-phosphate + NADP+ in the cytosol. 1-deoxy-D-xylulose reductoisomerase (EC 1.1.1.267), encoded by ALW85_RS08910.
- 2-C-methyl-D-erythritol 4-phosphate + CTP + H+ -> 4-(cytidine 5'-diphospho)-2-C-methyl-D-erythritol + Diphosphate in the cytosol. 2-C-methyl-D-erythritol 4-phosphate cytidylyltransferase (EC 2.7.7.60), encoded by ALW85_RS07395.
- 4-(cytidine 5'-diphospho)-2-C-methyl-D-erythritol + ATP -> 2-phospho-4-(cytidine 5'-diphospho)-2-C-methyl-D-erythritol + ADP + H+ in the cytosol. 4-(cytidine 5'-diphospho)-2-C-methyl-D-erythritol kinase (EC 2.7.1.148), encoded by ALW85_RS01035 and ALW85_RS01040 and ALW85_RS01045 and ALW85_RS01050 and ALW85_RS01055 and ALW85_RS01060 and ALW85_RS01065 and ALW85_RS01070 and ALW85_RS01075.
- 2-phospho-4-(cytidine 5'-diphospho)-2-C-methyl-D-erythritol -> 2-C-methyl-D-erythritol 2,4-cyclodiphosphate + CMP in the cytosol. 2-C-methyl-D-erythritol 2,4-cyclodiphosphate synthase (EC 4.6.1.12), encoded by ALW85_RS07340.
- 2 Acetyl-CoA <-> CoA + Acetoacetyl-CoA in the cytosol. Acetyl-CoA C-acetyltransferase (EC 2.3.1.9), encoded by ALW85_RS11820 or ALW85_RS07980.

Genes: ALW85_RS01035, ALW85_RS01040, ALW85_RS01045, ALW85_RS01050, ALW85_RS01055, ALW85_RS01060, ALW85_RS01065, ALW85_RS01070, ALW85_RS01075, ALW85_RS06025, ALW85_RS08910, ALW85_RS06030, ALW85_RS07340, ALW85_RS07395, ALW85_RS09965, ALW85_RS11820, ALW85_RS07980